microRNA: hsa-miR-3591-5p
Species: Homo sapiens
Database: miRTarBase
Content: experimentally tested microRNA to target interactions; genes are those of the organism named

Weak evidence from HITS-CLIP, PMID 19536157 (2):
- CSNK1G3 (casein kinase 1 gamma 3)
- ABHD15 (abhydrolase domain containing 15)

Weak evidence from HITS-CLIP, PMID 23313552 (4):
- DGS2 (DiGeorge syndrome/velocardiofacial syndrome complex 2)
- SERPINH1 (serpin family H member 1)
- MBNL1 (muscleblind like splicing regulator 1)
- THOC2 (THO complex subunit 2)

Weak evidence from HITS-CLIP, PMID 23706177 (1):
- UBL3 (ubiquitin like 3)

Weak evidence from HITS-CLIP, PMID 23824327 (8):
LMAN1 LIN52 GINS2 C4orf36 ZNF621 UEVLD SPPL3 GOT1

Weak evidence from HITS-CLIP, PMID 27418678 (1):
SCYL3

Weak evidence from PAR-CLIP, PMID 20371350 (9):
AK4, KBTBD2, ENTR1, CCNG1, ZXDA, OTUD4, LINC00598, DCAF12, SLC6A8

Weak evidence from PAR-CLIP, PMID 21572407 (10):
- ARHGEF26 (Rho guanine nucleotide exchange factor 26)
- CLCN3 (Cl-/H+ antiporter 3)
- ROBO1 (roundabout guidance receptor 1)
- JMY (junction mediating and regulatory protein, p53 cofactor)
- H3-5 (H3.5 histone)
- STRBP (spermatid perinuclear RNA binding protein)
- TNPO1 (transportin 1)
- PURG (purine rich element binding protein G)
- PTPRJ (protein tyrosine phosphatase receptor type J)
- SFTPA1 (surfactant protein A1)

Weak evidence from PAR-CLIP, PMID 22012620 (6):
- NUP58 (nucleoporin 58)
- RAB30 (RAB30, member RAS oncogene family)
- ESRP2 (epithelial splicing regulatory protein 2)
- CDC50A (cell division cycle 50 P4-ATPase accessory subunit A)
- CCN1 (cellular communication network factor 1)
- MED13 (mediator complex subunit 13)

Weak evidence from PAR-CLIP, PMID 22100165 (10):
DCTN5, POLI, PRKG1, TRA2B, SLC25A13, CHRNA6, RAP1A, ZNF75A, CDC14B, LOX

Weak evidence from PAR-CLIP, PMID 23446348 (12):
CTNNB1, MYPN, IFNAR2, MON1B, C3orf62, DNAJB6, ATAD5, TIMELESS, FARSB, VAPB, ZMAT3, MSANTD4

Weak evidence from PAR-CLIP, PMID 23592263 (30):
UCK2, RO60, PPIL4, DYRK3, COPA, BTG2, FRS2, TMED7, CEBPD, MTFR1, CDKN1B, DNAJB9, STX6, ATG9A, CSRP2, ADPRHL1, NSD2, RPS19, IPPK, USP37, ARL5B, SLC39A9, YWHAE, WIPF2, NCK2,
VPS52, SIX4, CPEB2, ECT2, GOLT1B

Weak evidence from PAR-CLIP, PMID 24398324 (3):
- S100A11 (S100 calcium binding protein A11)
- ZC3H11A (zinc finger CCCH-type containing 11A)
- ZNF800 (zinc finger protein 800)

Weak evidence from PAR-CLIP, PMID 26701625 (1):
ZBTB7A

Weak evidence from PAR-CLIP, PMID 27292025 (1):
FREM1
